mir181a-1 (ZFIN:ZDB-MIRNAG-041217-12)
Organism: Danio rerio
Type: Gene Ontology causal activity model

Annotated activities:
- mir181a-1 acts causally upstream of or within miRNA-mediated post-transcriptional gene silencing [PMID 12624257]
- mir181a-1 acts causally upstream of or within lymph vessel development [PMID 24122719]
- mir181a-1 has no recorded molecular function [GO_REF:0000015]
Other statements:
- mir181a-1 has no recorded location [GO_REF:0000015]